A KEGG ortholog group

[Reactions catalysed]
  sn-Glycero-3-phosphocholine + H2O <=> Choline + sn-Glycerol 3-phosphate (R01030)
  sn-Glycero-3-phosphoethanolamine + H2O <=> Ethanolamine + sn-Glycerol 3-phosphate (R01470)

[Pathways]
  Glycerophospholipid metabolism (map00564)

[Functional classification]
  Enzymes > 3. Hydrolases > 3.1  Acting on ester bonds > 3.1.4  Phosphoric-diester hydrolases > 3.1.4.46  glycerophosphodiester phosphodiesterase

The ortholog described above: glycerophosphoryl diester phosphodiesterase
KEGG ortholog K01126
Symbol: glpQ, ugpQ
EC: 3.1.4.46

[Genes in model organisms]
  Arabidopsis thaliana (thale cress): GDPD5, GDPD6
  Escherichia coli K-12 MG1655: glpQ, ugpQ
  Bacillus subtilis subsp. subtilis 168: glpQ, yhdW, yqiK
  Oryza sativa japonica (Japanese rice): 4327034, 4333407, 4343833
  Mycobacterium tuberculosis H37Rv: glpQ2, glpQ1
  Pseudomonas aeruginosa PAO1: glpQ, PA2352, PA2990, PA4792

[Cross-references]
  COG: COG0584
  GO: 0008889
